EC 1.1.1.376: L-arabinose 1-dehydrogenase [NAD(P)+] (BRENDA) (part 2 of 2)
Reaction: alpha-L-arabinopyranose + NAD(P)+ = L-arabinono-1,4-lactone + NAD(P)H + H+

Protein in Haloferax volcanii: xacB (D4GP33) [Johnsen 2013]; HVO_A0330 (D4GR07) [Taestensen 2020]
Natural substrates and products in Haloferax volcanii: L-arabinose + NAD(P)+ -> L-arabinono-1,4-lactone + NAD(P)H + H+ (the enzyme initiates L-arabinose degradation) [Johnsen 2013]; D-galactose + NADP+ -> D-galactono-1,4-lactone + NADPH + H+ (the enzyme has an essential function during growth on D-galactose) [Taestensen 2020]
Substrates and products in Haloferax volcanii: L-arabinose + NAD+ -> L-arabinono-1,4-lactone + NADH + H+ (the enzyme catalyzes the oxidation of L-arabinose with both NADP+ and NAD+ as electron acceptor, with a slight preference for NADP+. The enzyme is highly specific for L-arabinose as substrate. D-Ribose, D-glucose, D-talose, D-galactose, D-arabinose, D-xylose, D-mannose, L-mannose and D-fructose are not used at significant rates, measured with both NADP+ and NAD+, respectively, as electron acceptors) [Johnsen 2013]; L-arabinose + NADP+ -> L-arabinono-1,4-lactone + NADPH + H+ (the enzyme catalyzes the oxidation of L-arabinose with both NADP+ and NAD+ as electron acceptor, with a slight preference for NADP+. The enzyme is highly specific for L-arabinose as substrate. D-Ribose, D-glucose, D-talose, D-galactose, D-arabinose, D-xylose, D-mannose, L-mannose and D-fructose are not used at significant rates, measured with both NADP+ and NAD+, respectively, as electron acceptors) [Johnsen 2013]; D-galactose + NAD+ + H2O -> D-galactonate + NADH + H+ (the catalytic efficiency for NAD+ is 230 times lower as for NADP+ indicating NADP+ to be the physiological electron acceptor) [Taestensen 2020]; D-galactose + NADP+ + H2O -> D-galactonate + NADPH + H+ (the catalytic efficiency for NAD+ is 230 times lower as for NADP+ indicating NADP+ to be the physiological electron acceptor) [Taestensen 2020]; L-arabinose + NADP+ + H2O -> L-arabinonate + NADPH + H+ [Taestensen 2020]; low activity was observed with D-xylose (5%), D-glucose, D-fructose and D-mannose are not oxidized at significant rates [Taestensen 2020]
Cofactors in Haloferax volcanii: NAD+ (the enzyme catalyzes the oxidation of L-arabinose with both NADP+ and NAD+ as electron acceptor, with a slight preference for NADP+) [Johnsen 2013]; NADP+ (the enzyme catalyzes the oxidation of L-arabinose with both NADP+ and NAD+ as electron acceptor, with a slight preference for NADP+) [Johnsen 2013]; NAD+ (the catalytic efficiency for NAD+ is 230 times lower as for NADP+ indicating NADP+ to be the physiological electron acceptor) [Taestensen 2020]; NADP+ (the catalytic efficiency for NAD+ is 230 times lower as for NADP+ indicating NADP+ to be the physiological electron acceptor) [Taestensen 2020]
Metals and ions in Haloferax volcanii: KCl (activity is dependent on KCl and NaCl. Maximal activities are obtained at 1.5 M KCl and 1 M NaCl) [Johnsen 2013]; NaCl (activity is dependent on KCl and NaCl. Maximal activities are obtained at 1.5 M KCl and 1 M NaCl) [Johnsen 2013]; KCl (maximal activities are obtained at KCl concentrations higher than 1 M) [Taestensen 2020]
KM in Haloferax volcanii: 0.32 mM for NADP+ (pH 8.0, temperature not specified in the publication) [Taestensen 2020]; 2-3 mM for D-galactose (pH 8.0, temperature not specified in the publication) [Taestensen 2020]; 35 mM for L-arabinose (pH 8.0, temperature not specified in the publication) [Taestensen 2020]
kcat/KM in Haloferax volcanii: 7 mM-1 s-1 for L-arabinose (pH 8.0, temperature not specified in the publication) [Taestensen 2020]; 9.1 mM-1 s-1 for D-galactose (pH 8.0, temperature not specified in the publication) [Taestensen 2020]
Specific activity in Haloferax volcanii: 323 µmol/min/mg (substrate: D-galactose, pH 8.0, temperature not specified in the publication) [Taestensen 2020]; 376 µmol/min/mg (substrate: L-arabinose, pH 8.0, temperature not specified in the publication) [Taestensen 2020]
Function in Haloferax volcanii: malfunction (the L-AraDH deletion mutant does not grow on L-arabinose, whereas growth on D-xylose and glucose is unaffected) [Johnsen 2013]; physiological function (the enzyme is functionally involved in L-arabinose catabolism but not in D-xylose degradation) [Johnsen 2013]; malfunction (the deletion mutant does not grow on D-galactose) [Taestensen 2020]; metabolism (the enzyme is part of the De Ley-Doudoroff pathway) [Taestensen 2020]
Expression in Haloferax volcanii: up-regulated (transcriptionally induced by both L-arabinose and D-xylose) [Johnsen 2013]
Subunits in Haloferax volcanii: homotetramer (4 * 28000, SDS-PAGE) [Johnsen 2013]; homodimer (2 * 39000, calculated from sequence) [Taestensen 2020]
Molecular weight in Haloferax volcanii: 28000 Da (4 * 28000, SDS-PAGE) [Johnsen 2013]; 130000 Da (gel filtration) [Johnsen 2013]; 76000 Da [Taestensen 2020]
pH optimum in Haloferax volcanii: 8.5 [Johnsen 2013]; 8 [Taestensen 2020]
pH range in Haloferax volcanii: 6-10 (50% of maximal activity is found at pH values of 6 and 10) [Johnsen 2013]
Temperature optimum in Haloferax volcanii: 45 °C [Johnsen 2013]
Cloning in Haloferax volcanii: expression in Escherichia coli [Johnsen 2013]; overexpression in Haloferax volcanii H1209 [Taestensen 2020]
Names used in Haloferax volcanii: HVO_B0032 (locus name) [Johnsen 2013]; L-AraDH [Johnsen 2013]; HVO_A0330 [Taestensen 2020]

Protein in Azospirillum brasilense DSM 1690: araA (Q53TZ2) [Watanabe 2006]
Substrates and products in Azospirillum brasilense DSM 1690: D-galactose + NAD+ -> ? (the enzyme shows high catalytic efficiency for both L-arabinose and D-galactose. The enzyme prefers NADP+ over NAD+) [Watanabe 2006]; D-galactose + NADP+ -> ? (the enzyme shows high catalytic efficiency for both L-arabinose and D-galactose. The enzyme prefers NADP+ over NAD+) [Watanabe 2006]; D-xylose + NAD+ -> ? (low activity) [Watanabe 2006]; D-xylose + NADP+ -> ? (low activity) [Watanabe 2006]; no activity with D-arabinose, D-glucose, D-ribose, L-xylose, L-mannose, L-lyxose, and D-fructose (less than 1% of the activity with L-arabinose) [Watanabe 2006]

Protein in Haloferax volcanii ATCC 29605: HVO_A0330 (D4GR07) [Taestensen 2020]
Natural substrates and products in Haloferax volcanii ATCC 29605: D-galactose + NADP+ -> D-galactono-1,4-lactone + NADPH + H+ (the enzyme has an essential function during growth on D-galactose) [Taestensen 2020]
Substrates and products in Haloferax volcanii ATCC 29605: D-galactose + NAD+ + H2O -> D-galactonate + NADH + H+ (the catalytic efficiency for NAD+ is 230 times lower as for NADP+ indicating NADP+ to be the physiological electron acceptor) [Taestensen 2020]; D-galactose + NADP+ + H2O -> D-galactonate + NADPH + H+ (the catalytic efficiency for NAD+ is 230 times lower as for NADP+ indicating NADP+ to be the physiological electron acceptor) [Taestensen 2020]; L-arabinose + NADP+ + H2O -> L-arabinonate + NADPH + H+ [Taestensen 2020]; low activity was observed with D-xylose (5%), D-glucose, D-fructose and D-mannose are not oxidized at significant rates [Taestensen 2020]

Protein in Azospirillum brasilense ATCC 29145: araA (Q53TZ2) [Yoshiwara 2020]
Natural substrates and products in Azospirillum brasilense ATCC 29145: L-arabinose + NAD+ -> L-arabinono-1,4-lactone + NADH + H+ [Yoshiwara 2020]; L-arabinose + NADP+ -> L-arabinono-1,4-lactone + NADPH + H+ [Yoshiwara 2020]
Substrates and products in Azospirillum brasilense ATCC 29145: L-arabinose + NAD+ -> L-arabinono-1,4-lactone + NADH + H+ (preference of NADP+ over NAD+ is significantly subjected by a pair of Ser37 and Arg38) [Yoshiwara 2020]; L-arabinose + NADP+ -> L-arabinono-1,4-lactone + NADPH + H+ (preference of NADP+ over NAD+ is significantly subjected by a pair of Ser37 and Arg38) [Yoshiwara 2020]

Protein in Haloferax volcanii DSM 3757: xacB (D4GP33) [Johnsen 2013]
Substrates and products in Haloferax volcanii DSM 3757: L-arabinose + NAD+ -> L-arabinono-1,4-lactone + NADH + H+ (the enzyme catalyzes the oxidation of L-arabinose with both NADP+ and NAD+ as electron acceptor, with a slight preference for NADP+. The enzyme is highly specific for L-arabinose as substrate. D-Ribose, D-glucose, D-talose, D-galactose, D-arabinose, D-xylose, D-mannose, L-mannose and D-fructose are not used at significant rates, measured with both NADP+ and NAD+, respectively, as electron acceptors) [Johnsen 2013]; L-arabinose + NADP+ -> L-arabinono-1,4-lactone + NADPH + H+ (the enzyme catalyzes the oxidation of L-arabinose with both NADP+ and NAD+ as electron acceptor, with a slight preference for NADP+. The enzyme is highly specific for L-arabinose as substrate. D-Ribose, D-glucose, D-talose, D-galactose, D-arabinose, D-xylose, D-mannose, L-mannose and D-fructose are not used at significant rates, measured with both NADP+ and NAD+, respectively, as electron acceptors) [Johnsen 2013]

Protein in Azospirillum brasilense ATCC29145: araA (Q53TZ2) [Watanabe 2019]
Natural substrates and products in Azospirillum brasilense ATCC29145: L-arabinose + NAD+ -> L-arabinono-1,4-lactone + NADH + H+ [Watanabe 2019]; L-arabinose + NADP+ -> L-arabinono-1,4-lactone + NADPH + H+ [Watanabe 2019]

Substrates and products in Haloferax volcanii H26: L-arabinose + NAD+ -> L-arabinono-1,4-lactone + NADH + H+ (the enzyme catalyzes the oxidation of L-arabinose with both NADP+ and NAD+ as electron acceptor, with a slight preference for NADP+. The enzyme is highly specific for L-arabinose as substrate. D-Ribose, D-glucose, D-talose, D-galactose, D-arabinose, D-xylose, D-mannose, L-mannose and D-fructose are not used at significant rates, measured with both NADP+ and NAD+, respectively, as electron acceptors) [Johnsen 2013]; L-arabinose + NADP+ -> L-arabinono-1,4-lactone + NADPH + H+ (the enzyme catalyzes the oxidation of L-arabinose with both NADP+ and NAD+ as electron acceptor, with a slight preference for NADP+. The enzyme is highly specific for L-arabinose as substrate. D-Ribose, D-glucose, D-talose, D-galactose, D-arabinose, D-xylose, D-mannose, L-mannose and D-fructose are not used at significant rates, measured with both NADP+ and NAD+, respectively, as electron acceptors) [Johnsen 2013]

References:
[Watanabe 2006] Watanabe, S.; Kodaki, T.; Kodak, T.; Makino, K. Cloning, expression, and characterization of bacterial L-arabinose 1-dehydrogenase involved in an alternative pathway of L-arabinose metabolism (2006), J. Biol. Chem., 281, 2612-2623.
[Johnsen 2013] Johnsen, U.; Sutter, J.M.; Zaiß, H.; Schönheit, P. L-Arabinose degradation pathway in the haloarchaeon Haloferax volcanii involves a novel type of L-arabinose dehydrogenase (2013), Extremophiles, 17, 897-909.
[Taestensen 2020] Taestensen, J.B.; Johnsen, U.; Reinhardt, A.; Ortjohann, M.; Schoenheit, P. D-galactose catabolism in archaea operation of the DeLey-Doudoroff pathway in Haloferax volcanii (2020), FEMS Microbiol. Lett., 367, fnaa029 .
[Yoshiwara 2020] Yoshiwara, K.; Watanabe, S.; Watanabe, Y. Crystal structure of bacterial L-arabinose 1-dehydrogenase in complex with L-arabinose and NADP (2020), Biochem. Biophys. Res. Commun., 530, 203-208 .
[Watanabe 2019] Watanabe, Y.; Iga, C.; Watanabe, Y.; Watanabe, S. Structural insights into the catalytic and substrate recognition mechanisms of bacterial L-arabinose 1-dehydrogenase (2019), FEBS Lett., 593, 1257-1266 .